Automatic matches of the figure's words to Homo sapiens gene names (unchecked): DHFR, TYMS, SHMT2, MTR

Caption: Folate-mediated one-carbon metabolism. Folate (THF) cofactors are required for the synthesis of purine nucleotides and dTMP and the remethylation of homocysteine to methionine for cellular methylation reactions. The dTMP biosynthesis pathway enzymes (MTHFD1, SHMT1, SHMT2α, TYMS, and DHFR) are SUMO-ylated and translocate to the nucleus during the S-phase. The remethylation of homocysteine to methionine is accomplished by methionine synthase, which requires vitamin B-12 as a cofactor. The activated one-carbon units are designated in bold. AdoHcy, S-adenosylhomocysteine; AdoMet, S-adenosylmethionine; AICAR, 5-aminoimidazole-4-carboxamide ribonucleotide; DHF, dihydrofolate; DHFR, dihydrofolate reductase; DHFRL1, dihydrofolate reductase-like 1; dTMP, thymidylate; dUMP, deoxyuridylate; GAR, glycinamide ribonucleotide; GCS, glycine cleavage system; MTHFD, methylenetetrahydrofolate dehydrogenase; MTHFR, methylenetetrahydrofolate reductase; MTR, methionine synthase; MTX, methotrexate; RNR, ribonucleotide reductase; SHMT, serine hydroxymethyltransferase; SUMO, small ubiquitin-like modifier; Tfase, transformylase; THF, tetrahydrofolate; TK, thymidine kinase; TYMS, thymidylate synthase; 5-FU, 5-fluorouracil; 10-FormylTHF, 10-formyltetrahydrofolate; 5,10-methenylTHF, 5,10-methenyltetrahydrofolate; 5,10-methyleneTHF, 5,10-methylenetetrahydrofolate.
Paper: Dietary Uridine Decreases Tumorigenesis in the ApcMin/+ Model of Intestinal Cancer. Martha S Field, et al. Curr Dev Nutr. 2018 May;2(5):nzy013. PMC5998365, F1
Pathway figure: Folate-mediated one-carbon metabolism
